Organism: Bacillus thuringiensis subsp. konkukian (strain 97-27)

Sub-pathway: D-glyceraldehyde 3-phosphate and glycerone phosphate from D-glucose
Step 2 of 4: Glucose-6-phosphate isomerase, gene pgi (BT9727_4607), UniProt Q6HC08, EC 5.3.1.9
  alpha-D-glucose 6-phosphate = beta-D-fructose 6-phosphate [RHEA:11816]
  Location: Cytoplasm
  Function: Catalyzes the reversible isomerization of glucose-6-phosphate to fructose-6-phosphate.
  Evidence for the pathway: by sequence model
Step 3 of 4: ATP-dependent 6-phosphofructokinase, gene pfkA (BT9727_4328), UniProt Q6HCT3, EC 2.7.1.11
  beta-D-fructose 6-phosphate + ATP = beta-D-fructose 1,6-bisphosphate + ADP + H(+) [RHEA:16109]
  Cofactors: Mg(2+)
  Regulation: Allosterically activated by ADP and other diphosphonucleosides, and allosterically inhibited by phosphoenolpyruvate.
  Location: Cytoplasm
  Function: Catalyzes the phosphorylation of D-fructose 6-phosphate to fructose 1,6-bisphosphate by ATP, the first committing step of glycolysis.
  Evidence for the pathway: by sequence model

Sub-pathway: D-glyceraldehyde 3-phosphate from glycerone phosphate
Step 1 of 1: Triosephosphate isomerase, gene tpiA (BT9727_4816), UniProt Q6HBF1, EC 5.3.1.1
  D-glyceraldehyde 3-phosphate = dihydroxyacetone phosphate [RHEA:18585]
  Location: Cytoplasm
  Evidence for the pathway: by sequence model

Sub-pathway: pyruvate from D-glyceraldehyde 3-phosphate
Step 2 of 5: Phosphoglycerate kinase, gene pgk (BT9727_4817), UniProt Q6HBF0, EC 2.7.2.3
  (2R)-3-phosphoglycerate + ATP = (2R)-3-phospho-glyceroyl phosphate + ADP [RHEA:14801]
  Location: Cytoplasm
  Evidence for the pathway: by sequence model
Step 3 of 5: 2,3-bisphosphoglycerate-dependent phosphoglycerate mutase, gene gpmA (BT9727_2281), UniProt Q6HIL9, EC 5.4.2.11
  (2R)-2-phosphoglycerate = (2R)-3-phosphoglycerate [RHEA:15901]
  Function: Catalyzes the interconversion of 2-phosphoglycerate and 3-phosphoglycerate.
  Evidence for the pathway: by sequence model
Step 3 of 5: 2,3-bisphosphoglycerate-independent phosphoglycerate mutase, gene gpmI (BT9727_4815), UniProt Q6HBF2, EC 5.4.2.12
  (2R)-2-phosphoglycerate = (2R)-3-phosphoglycerate [RHEA:15901]
  Cofactors: Mn(2+)
  Evidence for the pathway: by sequence model
Step 4 of 5: Enolase, gene eno (BT9727_4814), UniProt Q6HBF3, EC 4.2.1.11
  (2R)-2-phosphoglycerate = phosphoenolpyruvate + H2O [RHEA:10164]
  Cofactors: Mg(2+)
  Location: Cytoplasm. Secreted. Cell surface
  Evidence for the pathway: by sequence model

Pathway: glycolysis (carbohydrate degradation) in Bacillus thuringiensis subsp. konkukian (strain 97-27).
